MMP23B (matrix metallopeptidase 23B)
Signalling relations curated in SPIKE. Organism: Homo sapiens.

- Member of: MMPs (family)